# Peroxisomal Disorders
Organism: Homo sapiens
Source: DisGeNet, disease

Members (36):
- ABCD1, ABCD3, ACOX1, AGK, AGPS, AGXT, AMACR, ARSL, CBS, DNM1L, DYM, EBP, FAR1, GNPAT, GRHPR, HOGA1, HSD17B4, IDH1, NSDHL, PEX1, PEX10, PEX11B, PEX12, PEX13, PEX14, PEX16, PEX19, PEX26, PEX3, PEX5, PEX6, PEX7, PHYH, PIPOX, SCP2, TRIM37